FER (fer (fps/fes related) tyrosine kinase)
Signalling relations curated in SPIKE. Organism: Homo sapiens.

- Upstream: YES1 activates (+) FER. Extracted automatically from Kegg XML filespath:hsa04520
- Downstream: FER inhibits (-) CTNNB1. Extracted automatically from Kegg XML filespath:hsa04520
- Downstream: FER inhibits (-) CTNND1. Extracted automatically from Kegg XML filespath:hsa04520
- Interacts with: TMF1 (IP) [PMID 16713569]; ERBB3 [PMID 16273093]; PTPN1 [PMID 15226396]; ERBB2 [PMID 16273093]